juvenile-hormone esterase
KEGG ortholog K01063
Symbol: JHE
EC: 3.1.1.59

Reactions catalysed
- Juvenile hormone III + H2O <=> Juvenile hormone III acid + Methanol (R08149)
- (10S)-Juvenile hormone III diol + H2O <=> (10S)-Juvenile hormone III acid diol + Methanol (R08150)

Pathways
- Insect hormone biosynthesis (map00981)

Functional classification
- Enzymes > 3. Hydrolases > 3.1  Acting on ester bonds > 3.1.1  Carboxylic-ester hydrolases > 3.1.1.59  juvenile-hormone esterase

Genes in model organisms
- Drosophila melanogaster (fruit fly): Jhe

Cross-references
- GO: 0004453

References
- Tsubota T et al. Molecular characterization of a gene encoding juvenile hormone esterase in the red flour beetle, Tribolium castaneum. Insect Mol Biol 19:527-35 (2010) doi:10.1111/j.1365-2583.2010.01019.x
